Target: HIF1AN
Organism: Homo sapiens
Identifier: Q9NWT6
Protein name: Hypoxia-inducible factor 1-alpha inhibitor

Regulation collected from pathway and interaction resources:
CUX1 (Homeobox protein cut-like 1) induces transcription of HIF1AN [ExTRI, HTRI, HTRIdb, NTNU.Curated; PMID 17682059]
CUX1 (Protein CASP) induces transcription of HIF1AN [ExTRI, HTRI, HTRIdb, NTNU.Curated; PMID 17682059]
FOXP3 (Forkhead box protein P3) regulates transcription of HIF1AN [HTRIdb; PMID 20554955]
Transcription factors without a cited paper, each regulates transcription of HIF1AN: EGR1 [KEGG, PAZAR, DoRothEA confidence D]
hsa-miR-31 targets the mRNA of HIF1AN [miRTarBase; PMID 22532441]
Binding partners, no direction known: ANKK1 [HINT, HuRI, IntAct; PMID 32707033, 33961781, 32296183]; ANKRD49 [HINT, IntAct; PMID 17003112, 29426014, 33961781]; ANKRD50 [HINT, HuRI; PMID 26972000]; ASB13 [HINT, HPRD, IntAct, SPIKE; PMID 26972000, 33961781, 16189514]; ASB4 [HINT, HPRD; PMID 17636018, 33961781]; ASB7 [HINT, HuRI; PMID 33961781]; ASB9 [BioGRID, HINT, HPRD, IntAct, SPIKE; PMID 36683111, 33961781, 16189514, 19060904, 31515488]; FBF1 [HINT, HPRD, SPIKE; PMID 33961781, 16189514]; GATA3 [KEGG]; GCM1 [KEGG]; HDAC1 [HPRD, SPIKE; PMID 11641274, 16189514]; HDAC3 [HINT, HPRD, SPIKE; PMID 11641274, 26972000, 16189514]; HIF1AN [BioGRID, HINT; PMID 12482756, 12446723]; INVS [HPRD, IntAct, SPIKE; PMID 16189514, 31515488]; MAFB [KEGG]; NFKB1 [DIP, IntAct, Lit-BM-17; PMID 17003112, 25609649]; NFKBIA [HINT, IntAct; PMID 17003112, 26972000, 33961781]; OTUB1 [BioGRID, HINT, InnateDB, IntAct; PMID 31299612, 26752685, 33961781, 24145445]; SP1 [KEGG]; TNKS [HINT, InnateDB, IntAct; PMID 17003112, 21251231, 26972000, 33961781, 24145445]; TNKS2 [HINT, InnateDB, IntAct, Lit-BM-17; PMID 21251231, 26972000, 33961781, 34759269, 24145445]; VDR [KEGG]; VHL [HINT, HPRD; PMID 11641274, 19726677]; ZNF225 [KEGG]

Intercellular roles and location: intracellular